Organism: Bacteroides uniformis ATCC 8492
Source: RegPrecise 3
Regulator type: Transcription factor
Size: 2 genes in 1 operons
Method: comparative genomics reconstruction; positions are relative to the first gene's start codon

Regulated operons:
- susC_Nan-6-susD_Nan-6. Site: TGTACGAATTC-(10)-CGAACTATTAA at -140 (score 8.3). Genes: susC_Nan-6 (BACUNI_01022): TonB-dependent outer membrane transporter of sialic acid oligomers; susD_Nan-6 (BACUNI_01023): Outer membrane polysaccharide binding protein for sialic acid oligomers.

Regulon: HTCS_Hya regulon
Biological process: Hyaluronan utilization; Chondroitin sulphate utilization
Effector: Hyaluronan; Chondroitin sulphate
Regulator family: [Other]
Regulator locus tag: BACUNI_01018
Regulog: HTCS_Hya - Bacteroidaceae
